Organism: Homo sapiens
Source: Phospho.ELM

Substrates and sites (2):
- ENSP00000261937: Y1337 RGGQVFYNSEYGELSEPSEED; Y1363 ARVTFFTDNSY; PMID 12881528
- SHC1 (SHC adaptor protein 1): Y427; Y349; Y350

Kinase or kinase group: FLT4 (fms related receptor tyrosine kinase 4)
